Organism: Homo sapiens
Source: TCDB, family

Members (4):
- SDHA, SDHB, SDHC, SDHD

Category: Prokaryotic Succinate Dehydrogenase (SDH)